Relations of Homo sapiens FMNL2 in PhosphoSitePlus, through Pathway Commons

FMNL2 has its phosphorylation controlled by CDK1 [PMID 18669648, 18691976, 18707149, 19276368, 20815410, 22496350 and 11 more]; PRKCA [PMID 26256210].